Nateglinide
organism not stated, Comparative Toxicogenomics Database, MeSH D000077715

Interactions in context:
- CYP2C9 protein affects the metabolism of Nateglinide (PMID 16042675)
- CYP3A4 protein affects the metabolism of Nateglinide (PMID 16042675)
